Relations of Homo sapiens AREL1 in Comparative Toxicogenomics Database, through Pathway Commons

AREL1 is affected by 4,4'-sulfonyldiphenol [PMID 31601247]; FR900359 [PMID 37730182]; Lactic Acid [PMID 30851411]; acrolein [PMID 32699268, 32845096]; alpha-pinene [PMID 32699268]; benzene-1,2,4-triol [PMID 17572062]; benzo[a]pyrene [PMID 30157460]; bisphenol A [PMID 31601247]; cisplatin [PMID 27594783]; dicrotophos [PMID 28302478]; folic acid [PMID 21867686]; fulvestrant [PMID 31601247]; ozone [PMID 32699268, 32845096]; paracetamol [PMID 22230336]; pinostrobin [PMID 37777166]; sunitinib [PMID 31533062]; volatile organic compound [PMID 32699268].